tRNA containing 6-isopentenyladenosine (cpd12546) in ModelSEED biochemistry

formula C25H34N5O19P3R2, charge -4, mass 725.0

Synonyms: N6-Dimethylallyladenine in tRNA

KEGG C04432

Formed in:
- Isopentenyldiphosphate + tRNA <=> PPi + tRNA containing 6-isopentenyladenosine (rxn05933, EC 2.5.1.8)
- DMAPP + tRNA <=> PPi + tRNA containing 6-isopentenyladenosine (rxn14073, EC 2.5.1.75)
Consumed in:
- tRNA containing 6-isopentenyladenosine <=> cis-Prenyl-tRNA (rxn07866)
- 2 S-Adenosyl-L-methionine + tRNA containing 6-isopentenyladenosine + S-donor <=> S-Adenosyl-homocysteine + L-Methionine + 5'-Deoxyadenosine + 2-Methylthio-N6-dimethylallyladenine in tRNA (rxn40391, EC 2.8.4.3)
- S-Adenosyl-L-methionine + tRNA containing 6-isopentenyladenosine + S-donor <=> L-Methionine + 5'-Deoxyadenosine + 2-Thio-N6-dimethylallyladenine in tRNA (rxn40392)